Figure illustrates a three-step pathway
The Role of Serum Biomarkers for the Differential Diagnosis and Prognostic Assessment of Myocardial Infarction with Non-Obstructive Coronary Arteries: A Narrative Review. Matteo Orlandi, et al. J Clin Med. 2026 Apr;15(7). PMC13073378, F1

The figure illustrates a three-step pathway. (1) Pre-angiography triage combines clinical presentation, ECG/echocardiography findings, and early serum biomarker interpretation. Troponin magnitude and kinetics, CRP/troponin ratio, NT-proBNP/troponin ratio, and selected circulating miRNAs provide early mechanistic clues, allowing preliminary differentiation among MINOCA, MI-CAD, myocarditis, and TTS. (2) Coronary angiography with biomarker-guided testing establishes the presence or absence of obstructive coronary disease and directs subsequent diagnostic testing in patients with non-obstructive coronaries. Depending on the suspected mechanism, targeted investigations include OCT for plaque disruption, IVUS for suspected SCAD, acetylcholine provocation testing for CAS, CFR and IMR assessment for CMD, TEE and thrombophilia testing for embolic MI, and CMR for suspected myocarditis or TTS. (3) Final etiological classification distinguishes confirmed MINOCA subtypes from non-MINOCA mimickers. Abbreviations: AMI, acute myocardial infarction; CAS, coronary artery spasm; CFR, coronary flow reserve; CMR, cardiac magnetic resonance; CMD, coronary microvascular dysfunction; CRP, C-reactive protein; ECG, electrocardiogram; EMB, endomyocardial biopsy; IMR, index of microcirculatory resistance; IVUS, intravascular ultrasound; MI-CAD, myocardial infarction with obstructive coronary artery disease; miRNAs, microRNAs; NSTEMI, non-ST-elevation myocardial infarction; NT-proBNP, N-terminal pro-B-type natriuretic peptide; OCT, optical coherence tomography; SCAD, spontaneous coronary artery dissection; STEMI, ST-elevation myocardial infarction; TEE, transesophageal echocardiography; TTS, Takotsubo syndrome
